FANCM-FAAP24 (FANCM-C19orf40)
Signalling relations curated in SPIKE. Organism: Homo sapiens.
Enable both helicase and (degenerate) endonuclease activity. This is an heterodimer of two genes related to Fanconi anemia

- Complex with members: FANCM, FAAP24
- Upstream: Replication fork arrest activates (+) FANCM-FAAP24 by physical interaction, acting on FANCM [Kee 2010, PMID 20713514]
- Downstream: FANCM-FAAP24 activates (+) RPA, acting on RPA1 [Huang 2010, PMID 20670894]
- Interacts with: CLK2 [PMID 18995830, 20064461]